L-tryptophan biosynthesis in Psychrobacter arcticus (strain DSM 17307 / VKM B-2377 / 273-4)

Class: Amino-acid biosynthesis

Sub-pathway: L-tryptophan from chorismate
Step 5 of 5: Tryptophan synthase alpha chain, gene trpA (Psyc_0433), UniProt Q4FUL2, EC 4.2.1.20
  (1S,2R)-1-C-(indol-3-yl)glycerol 3-phosphate + L-serine = D-glyceraldehyde 3-phosphate + L-tryptophan + H2O [RHEA:10532]
  Function: The alpha subunit is responsible for the aldol cleavage of indoleglycerol phosphate to indole and glyceraldehyde 3-phosphate.
  Evidence for the pathway: by sequence model
